Relations of Homo sapiens CRLS1 in HumanCyc, through Pathway Commons
The pairs below are inferred automatically from reactions and complexes. Any citations are for those, not for the pair itself.

CRLS1 catalyses a step that follows the step catalysed by CDS1 [PMID 9115637, 10799718, 16457353]; CDS2 [PMID 3718705, 8380172, 9407135, 9889000, 16457353, 16547353 and 1 more]; PCNA [PMID 9889000, 16457353]; PROKR2 [PMID 9889000, 16457353]; TMEM230 [PMID 9889000, 16457353].
CRLS1 catalyses a step that precedes the step catalysed by CMPK1 [PMID 10462544, 10799718, 11912132, 16457353]; CMPK2 [PMID 16457353]; GK [PMID 9719371, 16678169]; GK2 [PMID 16678169]; GK3 [PMID 16678169]; GK5 [PMID 16678169].
CRLS1 controls production of glycerol [PMID 16678169].